ADAMTS6: innate immunity interactions
Curated in InnateDB. Organism: Homo sapiens.

SNTA1 physically interacts with ADAMTS6 (physical interaction). peptide array, PMID 15123239; unspecified method, PMID 15123239